glutarate(in) + succinate(out) = glutarate(out) + succinate(in)
Rhea reaction RHEA:72359

Participants:
- glutarate [glutarate(2−)] (inside): CHEBI:30921; formula C5H6O4, charge -2; SMILES O=C([O-])CCCC(=O)[O-]
- succinate [succinate(2−)] (outside): CHEBI:30031; formula C4H4O4, charge -2; SMILES O=C([O-])CCC(=O)[O-]
- glutarate [glutarate(2−)] (outside): CHEBI:30921; formula C5H6O4, charge -2; SMILES O=C([O-])CCCC(=O)[O-]
- succinate [succinate(2−)] (inside): CHEBI:30031; formula C4H4O4, charge -2; SMILES O=C([O-])CCC(=O)[O-]
Reaction SMILES (left to right): O=C([O-])CCCC(=O)[O-].O=C([O-])CCC(=O)[O-]>>O=C([O-])CCCC(=O)[O-].O=C([O-])CCC(=O)[O-]
Status: approved, transport across a membrane, chemically balanced.

Enzymes curated in Swiss-Prot (5 proteins, 5 organisms):
- Equus caballus (Horse): SLC22A24, Steroid transmembrane transporter SLC22A24 (A0A3Q2IDB4; by similarity)
- Homo sapiens (Human): SLC22A24, Steroid transmembrane transporter SLC22A24 (Q8N4F4; curator inference; PMID:31553721)
- Microcebus murinus (Gray mouse lemur) (Lemur murinus): SLC22A24, Steroid transmembrane transporter SLC22A24 (A0A8B7HA97; by similarity)
- Oryctolagus cuniculus (Rabbit): SLC22A24, Steroid transmembrane transporter SLC22A24 (G1SZD9; by similarity)
- Pongo abelii (Sumatran orangutan) (Pongo pygmaeus abelii): SLC22A24, Steroid transmembrane transporter SLC22A24 (Q5RC45; by similarity)

Literature: PMID:31553721
